One subsystem of OptFlux repository model iCyc792, a genome-scale metabolic model of an organism that the file does not name: 2 reactions and 2 genes.
The model file names no subsystems; reactions are grouped by the subsystem or pathway that their identifiers have in BiGG, VMH, KEGG or MetaCyc, so a group may be only a fragment of its pathway.

1. arsenite transporter via uniport
   Arsenite [cytosol] -> Arsenite [periplasm]
   Genes: PCC7424_3333 or PCC7424_4948

2. arsenite transport via diffusion (extracellular to periplasm)
   Arsenite [extracellular] <-> Arsenite [periplasm]

Genes: PCC7424_3333, PCC7424_4948

Subsystem: arsenic detoxification (mammals)